Organism: Homo sapiens
Source: DisGeNet, disease

Members (12):
CYP2D6, DRD2, DRD3, HTR2A, MICU1, PDE8B, PDGFB, PDGFRB, PRL, SLC19A3, SLC20A2, XPR1

Category: Basal Ganglia Diseases